Pathway figure: Signalling pathways in pancreatic and peripancreatic cells whose abnormalities cause diabetes of the young at maturity (MODY)
Paper: Current views on etiology, diagnosis, epidemiology and gene therapy of maturity onset diabetes in the young. Lilya U. Dzhemileva, et al. Front Endocrinol (Lausanne). 2024;15(NA). PMC11788143, F2
Automatic matches of the figure's words to Homo sapiens gene names (unchecked): ADIPOR1, GCK, KCNJ11, ABCC8, KLF11, PAX4, HNF1B, HNF4A, PDX1, RFX6, BLK, INS, TSC1, TSC2, RHEB, MTOR

Caption: Signalling pathways in pancreatic and peripancreatic cells whose abnormalities cause diabetes of the young at maturity (MODY). 1. The influx of glucose to the β-cell through GLUT-2 facilitates the transition of glucose to glucose-6-phosphate by GCK enzyme. This results in increased ATP production in mitochondria after the entry of G6P to the Krebs cycle. The subsequent closure of ATP-sensitive potassium channels and opening of voltage-gated calcium channels permit the release of insulin from the β cell. 2. The regulation of gene expression within the nucleus is depicted by the arrows. These indicate that a specific gene is regulated by the corresponding transcription factor (TF) in mature beta cells. Additionally, the arrows illustrate that a given protein has a binding site for the corresponding TF and/or is regulated by it at some point during pancreatic development. 3. The synthesis of insulin occurs within the cytosol, where preproinsulin is produced. Subsequently, the signal peptide is cleaved by endopeptidases within the endoplasmic reticulum (ER) during the processing of preproinsulin. The final stages of proinsulin processing occur in the Golgi apparatus, including the formation of the final vesicle, the release of C-peptide from insulin within the Golgi apparatus and within the vesicles, and exocytosis. 4. The illustration depicts the binding sites of the insulin promoter to MODY-related transcription factors. The mutations in question are those that occur in the promoter region of the INS gene, which prevent transcription factors from binding to cis-elements. Another category of mutation is that which occurs in the start codon, which abolishes translation. Finally, changes in the non-translated regions of mRNA have been observed, which increase the sensitivity of the molecule to RNA degradation. MODY-related transcription factors (PDX1, NEUROD1, HNF1a, HNF4a, HNF1b, and RFX6) play a pivotal role in pancreatic development, B-cell identification, and mature B-cell function. 5. Adiponectin (Ad) binding to the extracellular COOH terminus of adiponectin receptor 1 (AdipoR1) recruits APPL1 to the intracellular NH2 terminus of AdipoR1 and activation of AMPK, p38 MAPK, and Rab5. Binding of adiponectin to AdipoR1 stimulates glucose transporter 4 (GLUT4) translocation and glucose uptake through phosphorylated AMPK, phosphorylated p38 MAPK, and Rab5. 6. Serine phosphorylation of insulin receptor substrate (IRS) proteins has been demonstrated to enhance tyrosine phosphorylation and insulin signalling, thereby activating Akt and facilitating glucose uptake. 7.The binding of adiponectin to its receptor results in the activation of AMPK, which, in turn, activates tuberous sclerosis complex 2 (TSC2). Upon activation, TSC2, in conjunction with TSC1, inhibits the activity of Ras homology enriched in brain (Rheb), thereby suppressing the activity of mammalian target of rapamycin (mTOR) and S6 kinase (S6K). The inhibition of S6K by adiponectin enhances the ability of insulin to stimulate IRS-1 tyrosine phosphorylation, which in turn leads to Akt phosphorylation and subsequent activation of the insulin signalling pathway (20, 94–99)
